YPEL5 (Homo sapiens): relations recorded in Comparative Toxicogenomics Database
Gene-to-gene relations here were derived automatically, often by joining two papers through a shared chemical. They need not mean that one gene acts on the other.

YPEL5 has its expression controlled by INS [PMID 28628672]; PIK3CA [PMID 20453058].
YPEL5 has its state changed by ABCC1 [PMID 12018890, 23052202, 26598702]; AQP7 [PMID 11972053, 32406909]; AQP9 [PMID 11972053, 15336539, 16968895, 19100828, 19341753, 23563754 and 3 more]; AS3MT [PMID 28537708, 32406909]; CSF3 [PMID 22940758, 26598702]; CTSL [PMID 23968587, 32406909]; GSTO1 [PMID 16930657, 32406909]; PNP [PMID 12928150, 19248796, 32406909]; SLC2A1 [PMID 17064664, 26598702]; SLCO1B1 [PMID 16479312, 32406909].
YPEL5 is affected by (-)-demecolcine [PMID 23649840]; 17beta-estradiol [PMID 16474171, 23019147, 31614463, 32622090]; 2,3,7,8-tetrachlorodibenzodioxine [PMID 20106945, 21632981, 34747641]; 3-isobutyl-1-methyl-7H-xanthine [PMID 28628672]; 5-aza-2'-deoxycytidine [PMID 23300844]; Arsenic Trioxide [PMID 26598702]; Copper [PMID 20971185]; Enterolactone [PMID 19167446]; Lactic Acid [PMID 30851411]; N(alpha)-methyl-L-tryptophan [PMID 31054353]; Resveratrol [PMID 19167446]; Vincristine [PMID 23649840]; Zinc deficiency [PMID 18593933]; acrolein [PMID 32699268]; acrylamide [PMID 32763439]; all-trans-retinoic acid [PMID 23830798, 33167477]; alpha-pinene [PMID 32699268]; arsenite(3-) [PMID 32406909]; atrazine [PMID 22378314]; benzo[a]pyrene [PMID 27901495]; benzo[a]pyrene diol epoxide I [PMID 19150397, 20018196]; bisphenol A [PMID 16474171]; bisphenol F [PMID 28628672, 31601247]; bortezomib [PMID 20977926]; chloropicrin [PMID 26352163].
YPEL5 is affected by cisplatin [PMID 23300844]; cobalt dichloride [PMID 19320972, 19376846, 24386269]; copper(II) sulfate [PMID 19549813]; coumestrol [PMID 19167446]; cyclosporin A [PMID 25562108]; dexamethasone [PMID 28628672]; dicrotophos [PMID 28302478]; ethyl methanesulfonate [PMID 23649840]; formaldehyde [PMID 23649840]; fulvestrant [PMID 31601247]; genistein [PMID 16474171, 23019147]; hydrogen peroxide [PMID 20044591]; indometacin [PMID 28628672]; methyl methanesulfonate [PMID 23649840]; methylarsonous acid [PMID 23487506]; niclosamide [PMID 36318118]; ozone [PMID 32699268, 35430440]; paracetamol [PMID 21420995, 33387578]; polychlorobiphenyl [PMID 16474171]; silicon dioxide [PMID 25895662]; sodium arsenite [PMID 28595984, 34032870]; temozolomide [PMID 31758290]; tunicamycin [PMID 22378314]; urethane [PMID 28818685]; valproic acid [PMID 19101580, 19136453, 23179753, 25979313].
YPEL5 is affected by volatile organic compound [PMID 32699268].
YPEL5 is in a complex with G3BP1.